Working model of PgbHLH28 in the regulation of saponin biosynthesis in P
RNA sequencing analysis reveals PgbHLH28 as the key regulator in response to methyl jasmonate-induced saponin accumulation in Platycodon grandiflorus. Wuhua Zhang, et al. Hortic Res. 2024 May;11(5). PMC11070725, F9

Working model of PgbHLH28 in the regulation of saponin biosynthesis in P. grandiflorus. PgbHLH28 specifically binds with the promoters of the key structural genes involved in saponin biosynthesis (including PgDXS2 and PgHMGR2) and activates their transcription, resulting in enhanced saponin accumulation in P. grandiflorus. Furthermore, intermediate products produced by both the MVA and MEP pathways can be utilized in both pathways via transmembrane transport

Text mining of the figure suggests these Homo sapiens genes: CTSL, NLN, CXCL9, CMPK1, MVK, GATA3
